González-Domenech2012_MetabolicNetwork_iCG238 (BioModels MODEL1110130000): Pentose Phosphate Pathway
Organism: Blattabacterium cuenoti
5 reactions and 5 genes.

- alpha-D-Ribose 5-phosphate_C5H9O8P <=> D-Ribulose 5-phosphate_C5H9O8P in the cytosol. ribose-5-phosphate isomerase (EC 5.3.1.6), encoded by BLBBGE_295.
- D-Ribulose 5-phosphate_C5H9O8P <=> D-Xylulose 5-phosphate_C5H9O8P in the cytosol. ribulose 5-phosphate 3-epimerase (EC 5.1.3.1), encoded by BLBBGE_347.
- alpha-D-Ribose 5-phosphate_C5H9O8P + D-Xylulose 5-phosphate_C5H9O8P <=> Glyceraldehyde 3-phosphate_C3H5O6P + Sedoheptulose 7-phosphate_C7H13O10P in the cytosol. transketolase (EC 2.2.1.1), encoded by BLBBGE_403 and BLBBGE_404.
- Glyceraldehyde 3-phosphate_C3H5O6P + Sedoheptulose 7-phosphate_C7H13O10P <=> D-Erythrose 4-phosphate_C4H7O7P + D-Fructose 6-phosphate_C6H11O9P in the cytosol. transaldolase (EC 2.2.1.2), encoded by BLBBGE_213.
- D-Erythrose 4-phosphate_C4H7O7P + D-Xylulose 5-phosphate_C5H9O8P <=> D-Fructose 6-phosphate_C6H11O9P + Glyceraldehyde 3-phosphate_C3H5O6P in the cytosol. transketolase (EC 2.2.1.1), encoded by BLBBGE_403 and BLBBGE_404.